One subsystem of OptFlux repository model iAK692, a genome-scale metabolic model of an organism that the file does not name: 2 reactions.

1. L-cysteine transport via diffusion (extracellular to periplasm)
   L-cysteine [cytosol] <-> L-cysteine [extra_organism] Closed in the default model.

Boundary reactions, extra_organism, closed by default: L-cysteine.

Subsystem: L-Cysteine exchange